Pathway figure: Cholesterol‐Associated Steatohepatitis in the Development of NASH
Paper: Role of Cholesterol‐Associated Steatohepatitis in the Development of NASH . Christian L. Horn, et al. Hepatol Commun. 2022 Jan;6(1):12-35. PMC8710790, F4

Caption: Mechanisms of organelle dysfunction in cholesterol overload. (A) Overview of organelle cholesterol loading. Cholesterol entering the hepatocyte through LDL particles binds to the LDLR receptors and undergoes receptor‐mediated endocytosis. That cholesterol is then trafficked through the late endosome and lysosome, and ultimately is transferred to different cellular organelles. NPC1 mediates transfer of cholesterol to lipid droplets, where it is stored; however, FC can form cholesterol crystals within the LDs. StAR/MLN64 transfers cholesterol from the lysosome to the mitochondria (or StAR can transfer cholesterol from the LD to the mitochondria), where it is typically used for synthesis of steroidogenic signaling molecules; however, it can also be deposited into the mitochondrial membrane and interfere with the function of 2‐Oxo. NPC1/2 mediates transfer of cholesterol from the lysosome to the ER, where high cholesterol membrane content causes disruption of the calcium pump SERCA, decreasing the concentration of calcium in the endoplasmic reticulum lumen. FC in the cell can react with ROS through CYP450 enzymes and form oxysterols, which increases nuclear NF‐κB signaling. (B) ER stress. Excess cholesterol in the ER leads to dysfunction of SERCA, lowers the luminal calcium concentration (stimulating the UPR), activation of NLRP3 inflammasome, and pyroptosis. (C) Mitochondrial dysfunction. Cholesterol loading in the mitochondrial interferes with 2‐Oxo function, which depletes the mitochondrial glutathione pool, resulting in ROS generation, lipid peroxidation, release of cytochrome C, and trigger of apoptosis. Excessive ROS generation for cholesterol overload leads to the generation of toxic oxysterols, which triggers inflammatory signaling through NF‐κB. (D) LD cholesterol crystallization and activation of inflammatory cells. Excessive FC in hepatocyte LDs leads to the formation of cholesterol crystal in the periphery of the LDs. LD cholesterol deposition results in activation of the NLRP3 inflammasome, which results in release of IL‐1β, causing pyroptosis or necrosis. Processing of these cholesterol crystals by activated KC in crown‐like structures causes release of proinflammatory signaling molecules, specifically IL‐1B, IL‐18, TGF‐β, and MCP1, which recruits immune cells to the liver and transforms HSCs into myofibroblasts. Myofibroblasts elaborate collagen, which deposits in the liver and leads to fibrosis and cirrhosis. (E) The TAZ Pathway. FC accumulated on the plasma membrane gets internalized by ASTER B/C, which activates sAC. Elevations in cAMP levels results in phosphorylation of IP3R through PKA and causes release of Ca from the ER lumen. Elevated cytosolic Ca levels activates RhoA, which inhibits LATS1/2 through phosphorylation. LATS1/2 is unable to phosphorylate TAZ, and the dephosphorylated TAZ (active form) translocates to the nucleus to induce transcription of Ihh. Ihh is secreted out of the hepatocyte and is then able to induce profibrotic mRNA in HSCs, resulting in hepatic fibrosis. Abbreviations: AMP, adenosine monophosphate; ATP, adenosine triphosphate; Ca, calcium; cAMP, cyclic adenosine monophosphate; Cyt C, cytochrome C; IP3R, inositol 1,4,5‐trisphosphate receptor; GSH, glutathione; LATS 1/2, large tumor suppressor 1/2; MCP1, monocyte chemoattractant protein‐1; MLN64, metastatic lymph node 64 protein; NPC1, Niemann‐Pick type C1; PKA, protein kinase A; PO4‐, phosphate; RhoA, ras homolog family member A; sAC, soluble adenylyl cyclase; and StAR, steroidogenic acute regulatory protein.
